# C1b-C4a:N1a+*-*+O4a:C5a-C5a
KEGG reaction class RC00676 (atom-type changes at the reaction centre, the different atoms and the matched atoms)

[Substrate-product pairs]
* 5-Aminolevulinate / 4,5-Dioxopentanoate
* Methylglyoxal / Aminoacetone

[Reactions]
* 5-Aminolevulinate + Pyruvate <=> 4,5-Dioxopentanoate + L-Alanine (R02271)
* Aminoacetone + H2O + Oxygen <=> Methylglyoxal + Ammonia + Hydrogen peroxide (R02529)

[Pathways]
* Glycine, serine and threonine metabolism (rn00260)
* Porphyrin metabolism (rn00860)
* Metabolic pathways (rn01100)

[Orthologs]
* monoamine oxidase [EC:1.4.3.4] (K00274)
* primary-amine oxidase [EC:1.4.3.21] (K00276)
